Organism: Salmonella dublin (strain CT_02021853)

Sub-pathway: protein N(6)-(lipoyl)lysine from octanoyl-[acyl-carrier-protein]
Step 2 of 2: Lipoyl synthase, gene lipA (SeD_A0734), UniProt B5FMM8, EC 2.8.1.8
  [[Fe-S] cluster scaffold protein carrying a second [4Fe-4S](2+) cluster] + N(6)-octanoyl-L-lysyl-[protein] + 2 oxidized [2Fe-2S]-[ferredoxin] + 2 S-adenosyl-L-methionine + 4 H(+) = [[Fe-S] cluster scaffold protein] + N(6)-[(R)-dihydrolipoyl]-L-lysyl-[protein] + 4 Fe(3+) + 2 hydrogen sulfide + 2 5'-deoxyadenosine + 2 L-methionine + 2 reduced [2Fe-2S]-[ferredoxin] [RHEA:16585]
  Cofactors: [4Fe-4S] cluster
  Location: Cytoplasm
  Function: Catalyzes the radical-mediated insertion of two sulfur atoms into the C-6 and C-8 positions of the octanoyl moiety bound to the lipoyl domains of lipoate-dependent enzymes, thereby converting the octanoylated domains into lipoylated derivatives.
  Evidence for the pathway: by sequence model

Pathway: protein lipoylation via endogenous pathway (protein modification) in Salmonella dublin (strain CT_02021853).
